Pathway figure: There might exist a constrained workflow model among ERA, ARSD, and Hippo/YAP pathway
Paper: ARSD, a novel ERα downstream target gene, inhibits proliferation and migration of breast cancer cells via activating Hippo/YAP pathway. Yun Lin, et al. Cell Death Dis. 2021 Nov;12(11):1042. PMC8560752, F7
Possible Homo sapiens genes, matched automatically to the figure's text: MST1, SAV1, LATS1, TEAD1, TEAD2, TEAD4, TEAD3, ARSD

Caption: ARSD, as a molecule brake on ERα signaling pathway, restricts ERα in an uncontrolled active state and avoids the overgrowth caused by ERα through activating Hippo/YAP pathway in order to reach homeostasis in breast luminal epithelial cells.
